Pathway: fatty acid beta-oxidation
Organism: Shigella flexneri

Class: Lipid metabolism

Member: 3-ketoacyl-CoA thiolase, gene fadA (SF3921), UniProt Q83PG2, EC 2.3.1.16
  an acyl-CoA + acetyl-CoA = a 3-oxoacyl-CoA + CoA [RHEA:21564]
  Location: Cytoplasm
  Function: Catalyzes the final step of fatty acid oxidation in which acetyl-CoA is released and the CoA ester of a fatty acid two carbons shorter is formed. Involved in the aerobic and anaerobic degradation of long-chain fatty acids (By similarity).
  Evidence for the pathway: by sequence model
Member: Fatty acid oxidation complex subunit alpha, gene fadB (SF3922), UniProt Q83PG1, EC 4.2.1.17, 5.1.2.3, 5.3.3.8, 1.1.1.35
  a (3S)-3-hydroxyacyl-CoA + NAD(+) = a 3-oxoacyl-CoA + NADH + H(+) [RHEA:22432]
  a (3S)-3-hydroxyacyl-CoA = a (2E)-enoyl-CoA + H2O [RHEA:16105]
  a 4-saturated-(3S)-3-hydroxyacyl-CoA = a (3E)-enoyl-CoA + H2O [RHEA:20724]
  (3S)-3-hydroxybutanoyl-CoA = (3R)-3-hydroxybutanoyl-CoA [RHEA:21760]
  a (3Z)-enoyl-CoA = a 4-saturated (2E)-enoyl-CoA [RHEA:45900]
  a (3E)-enoyl-CoA = a 4-saturated (2E)-enoyl-CoA [RHEA:45228]
  Evidence for the pathway: by sequence model
Member: 3-ketoacyl-CoA thiolase, gene fadI (SF2420), UniProt Q83K95, EC 2.3.1.16
  an acyl-CoA + acetyl-CoA = a 3-oxoacyl-CoA + CoA [RHEA:21564]
  Location: Cytoplasm
  Function: Catalyzes the final step of fatty acid oxidation in which acetyl-CoA is released and the CoA ester of a fatty acid two carbons shorter is formed.
  Evidence for the pathway: by sequence model
Member: Fatty acid oxidation complex subunit alpha, gene fadJ (SF2419), UniProt Q83QQ0, EC 4.2.1.17, 5.1.2.3, 1.1.1.35
  a (3S)-3-hydroxyacyl-CoA = a (2E)-enoyl-CoA + H2O [RHEA:16105]
  a 4-saturated-(3S)-3-hydroxyacyl-CoA = a (3E)-enoyl-CoA + H2O [RHEA:20724]
  a (3S)-3-hydroxyacyl-CoA + NAD(+) = a 3-oxoacyl-CoA + NADH + H(+) [RHEA:22432]
  (3S)-3-hydroxybutanoyl-CoA = (3R)-3-hydroxybutanoyl-CoA [RHEA:21760]
  Location: Cytoplasm
  Function: Catalyzes the formation of a hydroxyacyl-CoA by addition of water on enoyl-CoA. Also exhibits 3-hydroxyacyl-CoA epimerase and 3-hydroxyacyl-CoA dehydrogenase activities.
  Evidence for the pathway: by sequence model
